Automatic matches of the figure's words to Homo sapiens gene names (unchecked): LRP6, LRP5, RHO, CTNNB1, MAP1B, RYK, LEF1

Caption: Wnt ligands induce diverse Wnt pathways. a, b Wnt ligands bind Frizzled receptors and activate canonical Wnt signaling. The inhibition of GSK3α/β in the canonical Wnt pathway can lead to the activation of β-catenin or influence other targets of GSK3α/β. These two possibilities can be called the Wnt/β-catenin pathway and “divergent canonical” Wnt pathway, respectively. c Other WNT molecules and Frizzled receptors can activate planar cell polarity (PCP) signaling, in which downstream messenger are ROCK and JNK kinases. d WNT5a can regulate intracellular level of Ca2+, which is involved in many cellular signalings and can inhibit β-catenin/TCF signaling. e, f WNT molecules can also bind to the receptor tyrosine kinases (RTK) ROR and RYK. The Wnt/RYK pathway regulates neuronal differentiation
Paper: Physiological Role of β-Catenin/TCF Signaling in Neurons of the Adult Brain. Marta B. Wisniewska. Neurochem Res. 2013 Jun;38(6):1144-1155. PMC3653035, F2
Pathway figure: Wnt ligands induce diverse Wnt pathways
